Organism: Homo sapiens
Source: CollecTRI2
Regulator class: other regulator or complex
Content: signed links from curated resources and from text mining of abstracts (ExTRI2); counts in brackets are statements of an increase or a decrease

Activated targets (1):
- TRA2B (transformer 2 beta homolog): SIGNOR (4 up, 0 down); PMID 31311954

Regulator: HNRNPA1 (heterogeneous nuclear ribonucleoprotein A1)
